Equation: (4-hydroxyphenyl)acetaldehyde + dopamine = (S)-norcoclaurine + H2O
Left side:
- (4-hydroxyphenyl)acetaldehyde: CHEBI:15621; formula C8H8O2, charge 0; SMILES O=CCc1ccc(O)cc1
- dopamine [dopaminium(1+)]: CHEBI:59905; formula C8H12NO2, charge 1; SMILES [NH3+]CCc1ccc(O)c(O)c1
Right side:
- (S)-norcoclaurine [(S)-norcoclaurinium(1+)]: CHEBI:58253; formula C16H18NO3, charge 1; SMILES Oc1ccc(C[C@@H]2[NH2+]CCc3cc(O)c(O)cc32)cc1
- H2O [water]: CHEBI:15377; formula H2O, charge 0; SMILES O
Reaction SMILES (left to right): [H]C(=O)CC1=CC=C(O)C=C1.[NH3+]CCC1=CC=C(O)C(O)=C1>>OC1=CC=C(C[C@@H]2[NH2+]CCC3=C2C=C(O)C(O)=C3)C=C1.[H]O[H]
Status: approved, chemically balanced.

Enzymes curated in Swiss-Prot (5 proteins, 3 organisms):
- Papaver somniferum (Opium poppy): NCS2 (Q4QTJ1; experimental; PMID:15925393); NCS1 (Q4QTJ2; experimental; PMID:15925393)
- Thalictrum flavum subsp. glaucum (Yellow meadow rue): (Q67A25; experimental; PMID:15447655, PMID:17696451, PMID:19004827)
- Coptis japonica (Japanese goldthread): NCS1 (A2A1A0; by similarity); PR10A (A2A1A1; by similarity)

Literature: PMID:17696451, PMID:11722126, PMID:19004827, PMID:15925393, PMID:15447655, PMID:12107162

Enzyme classification: EC 3.5.99.14, (S)-norcoclaurine synthase
Gene Ontology function: GO:0050474 (S)-norcoclaurine synthase activity
Cross-references: MetaCyc S-NORLAUDANOSOLINE-SYNTHASE-RXN; KEGG R04305
Rhea entry RHEA:16173.
